Pathway figure: Control of Hepatic Glucose Metabolism by Islet and Brain
Paper: Control of Hepatic Glucose Metabolism by Islet and Brain. Jennifer M. Rojas, et al. Diabetes Obes Metab. ;16(0 1):33-40. PMC4191916, Figure 2

Caption: Insulin regulates HGP by activating the IRS-PI3K pathway, which is coupled to the recruitment and activation of AKT, the key insulin signaling intermediary that inhibits the transcription factor FoxO1. Full activation of AKT requires PDK-1 directed phosphorylation at threonine 308 (T308) in the kinase domain (KD) followed by phosphorylation at serine 473 (S473) in the hydrophobic motif (HM) of AKT by the rictor containing complex, mammalian target of rapamycin (mTOR) complex 2 (mTORC2). Subsequently, the phosphorylation of FoxO1 by AKT leads to its nuclear exclusion, thereby terminating the transcription of two rate-controlling enzymes for gluconeogenesis (PEPCK and G-6-Pase). PH, pleckstrin homology domain; PIP2, phosphatidylinositol-4,5-bisphosphate; PIP3, phosphatidylinositol-3,4,5-trisphosphate.
